Organism: Bacillus subtilis 168
Source: SubtiWiki

Genes in order:
1. addB (BSU_10620): ATP-dependent deoxyribonuclease (subunit B))
2. addA (BSU_10630): ATP-dependent deoxyribonuclease (subunit A))
3. sbcD (BSU_10640): exonuclease SbcD homolog
4. sbcC (BSU_10650): DNA exonuclease
5. hlpB (BSU_10660): HNH nuclease-like protein

Activated by: comK
Sigma factor: sigA

Operon: addB to hlpB operon
